# The Polycystin Cation Channel (PCC) Family (TC 1.A.5)

Transporter Classification Database family. Class 1: Channels/Pores; subclass 1.A: α-Type Channels. Superfamily: Leucine-rich Repeat-containing Domain (LRRD) Superfamily.

Polycystic kidney disease (PKD), comprising autosomal dominant polycystic kidney disease (ADPKD) and autosomal recessive polycystic kidney disease (ARPKD), is characterized by incessant cyst formation in the kidneys and liver. ADPKD and ARPKD represent the leading genetic causes of renal disease in adults and children, respectively. ADPKD is caused by mutations in PKD1 encoding polycystin1 (PC1) and PKD2 encoding polycystin 2 (PC2). PC1/2 are multi-pass transmembrane proteins that form a complex localized in the primary cilium. Predominant ARPKD cases are caused by mutations in polycystic kidney and hepatic disease 1 (PKHD1) gene that encodes the Fibrocystin/Polyductin (FPC) protein, whereas a small subset of cases are caused by mutations in DAZ interacting zinc finger protein 1 like (DZIP1L) gene (Ma 2021). Probenecid slows disease progression in a murine model of autosomal dominant polycystic kidney disease (Arkhipov et al. 2023). PKD2/polycystin-2 inhibits LPS-induced acute lung injury by activating autophagy (Pan et al. 2023). Vascular polycystin proteins in health and disease has been reviewed (Mbiakop and Jaggar 2024).

Human polycystin 1 (PC1) is a huge protein of 4303 aas. Its repeated leucine-rich (LRR) segment is found in many proteins. According to the SwissProt description, polycystin 1 contains 16 polycystic kidney disease (PKD) domains, one LDL-receptor class A domain, one C-type lectin family domain, and 16-18 putative TMSs in positions between residues 2200 and 4100. However, atomic force microscopy imaging has revealed the domain structure of polycystin-1 (Oatley et al., 2012). It exhibits minimal sequence similarities, but similar domain organization and membrane topology with established cation channels such as the transient receptor potential (TRP) and voltage-gated ion channel (VIC) family proteins (TC#s 1.A.4 and 1.A.1, respectively). However, PSI-BLAST without iterations does not pick up these similarities. The PKD2L1-PKD1L3 complex perceives sour taste. Disruption of the PKD2-PKD1 complex, responsible for mechanosensation, leads to development of ADPKD (autosomal-dominant polycystic kidney disease) (Dalagiorgou et al. 2010). Polycystic kidney disease is an inherited degenerative disease in which the uriniferous tubules are replaced by expanding fluid-filled cysts that ultimately destroy organ function (Smith et al. 2021).

Besides modulating channel activity and related signalling events, the CRDs (C-terminal regulatory domains) of PKD2 and PKD2L1 play a central role in channel oligomerization. These proteins appear to form trimers (Molland et al. 2010). Polycystin-1 is a possible receptor, able to sense extracellular stiffness and to negatively control the cellular actomyosin contraction machinery. Nigro and Boletta 2021 reviewed the literature on autosomal dominant polycystic kidney disease, providing a mechanistic view on the topic. Liu et al. 2023 discussed the characteristics of polycystins in the context of cilia and summarize the functions of mastigonemes in unicellular ciliates. They further compare eukaryotic flagella and molecular features of PC-2 between unicellular and multicellular organisms, with the aim of providing new insights into the ciliary roles of polycystins in general.

Polycystin-L has been shown to be a cation (Na+, K+ and Ca2+) channel that is activated by Ca2+, while polycystin-2 has been characterized as a Ca2+-permeable cation-selective channel. Two members of the PCC family (polycystin 1 and 2; PKD1 and 2) are mutated in human autosomal dominant polycystic kidney disease, and polycystin-L, very similar and probably orthologous to PKD2, is deleted in mice with renal and retinal defects. PKD1 and 2 interact to form the non-selective cation channel in vitro, but PKD2 can form channels in the absence of any other associated protein. Polycystin-2 transports a variety of organic cations (dimethylamine, tetraethylammonium, tetrabutylammonium, tetrapropylammonium, tetrapentenyl ammonium). The channel diameter was estimated to be at least 1.1 Å (Anyatonwu and Ehrlich, 2005). Both are reported to be integral membrane proteins with 7-11 TMSs (PKD1) and 6 TMSs (PKD2), respectively. They share a homologous region of about 400 residues (residues 206-623 in PKD2; residues 3656-4052 in PKD1) which includes five TMSs of both proteins. This may well be the channel domain. PKD2 and polycystin-L have been shown to exhibit voltage-, pH- and divalent cation-dependent channel activity (Gonzalez-Perrett et al., 2002; Liu et al., 2002). PKD1 may function primarily in regulation, both activating and stabilizing the polycystin-2 channel (Xu et al., 2003).

Autosomal recessive polycystic kidney disease is caused by mutations in PKHD1, which encodes the membrane-associated receptor-like protein fibrocystin/polyductin (FPC) (Q8TCZ9, 4074aaa). FPC associates with the primary cilia of epithelial cells and co-localizes with the Pkd2 gene product polycystin-2 (PC2; TRPP2). Kim et al. (2008) have concluded that a functional and molecular interaction exists between FPC and PC2 in vivo. Mutations in polycystin-1 and transient receptor potential polycystin 2 (TRPP2) account for almost all clinically identified cases of autosomal dominant polycystic kidney disease (ADPKD), one of the most common human genetic diseases. TRPP2 functions as a cation channel in its homomeric complex and in the TRPP2/polycystin-1 receptor/ion channel complex (Arif Pavel et al. 2016).

Humans have five PKD1 proteins, whereas sea urchins have 10. The PKD1 proteins of the sea urchin, Strongylocentrotus purpuratus, are referred to as the Receptor for Egg Jelly, or SpREJ proteins. SpREJ proteins form a subfamily within the PKD1 family. They frequently contain C-type lectin domains, PKD repeats, a REJ domain, a GPS domain, a PLAT/LH2 domain, 1-11 transmembrane segments and a C-terminal coiled-coil domain. SpREJs show distinct patterns of expression during embryogenesis, and adult tissues show tissue-specific patterns of SpREJ expression (Gunaratne et al. 2007).

The TRP-ML1 protein (Mucolipin-1) has been shown to be a lysosomal monovalent cation channel that undergoes inactivating proteolytic cleavage (Kiselyov et al., 2005). It shows greater sequence similarity to the transmembrane region of polycystin 2 than it does to members of the TRP-CC family (1.A.4). Therefore, it is included in the former family. Both the PCC and TRP-CC families are members of the VIC superfamily.

Transient receptor potential (TRP) polycystin 2 and 3 (TRPP2 and 3) are homologous members of the TRP superfamily of cation channels but have different physiological functions. TRPP2 is part of a flow sensor, and is defective in autosomal dominant polycystic kidney disease and implicated in left-right asymmetry development. TRPP3 is implicated in sour tasting in bipolar cells of taste buds of the tongue and in the regulation of pH-sensitive action potential in neurons surrounding the central canal of the spinal cord. TRPP3 is present in both excitable and non-excitable cells in various tissues, such as retina, brain, heart, testis, and kidney.

Alpha-actinin is an actin-bundling protein known to regulate several types of ion channels. Planer lipid bilayer electrophysiology showed that TRPP3 exhibits cation channel activities that are substantially augmented by alpha-actinin. The TRPP3-alpha-actinin association was documented by co-immunoprecipitation using native cells and tissues, yeast two-hybrid, and in vitro binding assays (Li et al., 2007). TRPP3 is abundant in mouse brain where it associates with alpha-actinin-2. Alpha-actinin attaches TRPP3 to the cytoskeleton and up-regulates its channel function.

Renal cysts, which arise from renal tubules, can be seen in a variety of hereditary and nonhereditary entities. Common mechanisms associated with renal cyst formation include increased cell proliferation, epithelial fluid secretion, and extracellular matrix remodeling (Ghata and Cowley 2017). Hereditary polycystic kidney disease (PKD) is seen as a component of numerous diseases. Autosomal dominant (AD) PKD is the most common potentially fatal hereditary disease in humans, causes renal failure in approximately 50% of affected individuals, and accounts for approximately 5% of end stage renal disease cases in the United States. ADPKD is caused by mutation in one of two genes-85% of cases are caused by mutation in PKD1 on chromosome 16, and 15% of cases are caused by mutation in PKD2 on chromosome 4. Polycystin-1, encoded by PKD1, is a large protein, has multiple transmembrane spanning domains, has extracellular regions suggesting a role in cell-cell or cell-matrix interactions, has intracellular domains suggesting a role in signal transduction, and can physically interact with Polycystin-2. Polycystin-2 is smaller, has transmembrane domains, can act as a cation channel with calcium permeability, and may be regulated by Polycystin-1. These proteins, and many others associated with cystic kidney disease, localize to primary cilia, which may act as flow sensors in the kidney; cystic kidney diseases have also been termed ciliopathies (Ghata and Cowley 2017).

Mutations in polycystin-1 (PC1) and PC2 result in ADPKD, characterized by the formation and development of kidney cysts as has been reviewed by Lemos and Ehrlich 2017. Epithelial cells with loss-of-function of PC1 or PC2 show higher rates of proliferation and apoptosis and reduced autophagy. PC1 serves as a sensor that is usually found in complex with PC2, the calcium-permeable cation channel of the system. In addition to decreased Ca2+ signaling, several other cell fate-related pathways are de-regulated in ADPKD, including cAMP, MAPK, Wnt, JAK-STAT, Hippo, Src, and mTOR. In their review, Lemos and Ehrlich 2017 discuss how polycystins regulate cell death and survival, highlighting the complexity of molecular cascades that are involved in ADPKD. Canonical and noncanonical signaling pathways have been reviewed with emphasis on which heterotrimeric G proteins are involved in the pathological reorganization of the tubular epithelial cell architecture to exacerbate renal cystogenic pathways (Hama and Park 2016).

PC1, PC2 and fibrocystin proteins, the respective products of the PKD1, PKD2 and PKHD1 genes, are abundant in urinary exosome-like vesicles (ELVs) where they form the polycystin complex (PCC). ELVs are 100 nm diameter membrane vesicles shed into the urine by the cells lining the nephron (Lea et al. 2020). The three major human cystogene proteins are detectable in human urinary ELVs and that all three undergo post-translational proteolytic processing (Lea et al. 2020).

PCC proteins catalyze:

Cations (in) Cations (out)